Known and speculative activity of tRFs
tRNA-derived small RNAs: New players in genome protection against retrotransposons. German Martinez. RNA Biol. 2018;15(2):170-175. PMC5798961, F2

Known and speculative activity of tRFs. A. tRFs are known to act at two different levels: First, tRFs loaded into argonaute (AGO) can induce RNAi on targets mRNAs and potentially induce the initiation of secondary sRNA production. At the same time, degradation of tRNAs to tRFs inhibits the translation of mRNAs through a pathway yet to be identified. Translation inhibition could also take place due to degradation of mature tRNAs into tRFs and potential lack of mature tRNAs. B. Interaction of tRFs with the replication cycle of retrotransposons. tRFs loaded into AGO proteins are known to target retrotransposons and induce the production of secondary sRNAs from their RNA transcripts. At the same time, lack of mature tRNAs can inhibit translation of retrotransposon proteins and prevent reverse transcription. C. Proposed mechanisms linking TE reactivation and tRF biogenesis. Left panel: During strong epigenetic reprogramming, erasure of H3K9me3 and H3K27me3 leads to TE reactivation and excessive tRNA production. Excessive tRNA pool could be incorporated into RNAi and induce the production of tRFs. Right panel: Spurious reactivation of TE transcription can lead to an anomalous usage of the tRNA pool that if sensed by the cell can lead to angiogenin delocalization from the nucleus to the cytoplasm. This could lead to increased degradation of tRNAs into tRNA halves or direct tRF production. * Seconday RNAi will only take place in organisms with RdRPs like plants, fungi and invertebrate animals.

Candidate Homo sapiens genes, from OCR of the figure and alias matching: ERVW-4, POLL, POLI, DICER1, SLC6A7, TRIM63
